Organism: Clostridium nexile DSM 1787
Source: RegPrecise 3
Regulator type: RNA regulatory element
Size: 2 genes in 1 operons
Method: comparative genomics reconstruction; positions are relative to the first gene's start codon

Regulated operons:
Operon cysE-cysS
  Element: GAGAAAGACTTAGAA... at -311 (score 110.1)
  cysE (CLONEX_00247): Serine acetyltransferase (EC 2.3.1.30)
  cysS (CLONEX_00246): Cysteinyl-tRNA synthetase (EC 6.1.1.16)

Regulon: T-box(Cys) regulon
Biological process: Amino acid metabolism
Effector: Cys-tRNA
Regulator family: RF00230
Regulog: T-box(Cys) - Clostridiaceae
